Lipid Transfer Proteins (LTPs) in the Viral Life Cycle
Role of Lipid Transfer Proteins (LTPs) in the Viral Life Cycle. Kiran Avula, et al. Front Microbiol. 2021;12:673509. PMC8260984, F2

Schema representing the role of lipid transfer proteins in HCV life cycle. HCV virus gains entry via receptor-mediated endocytosis and subsequent uncoating of the viral envelope in the endocytic vesicles results in the release of viral genome into the cytoplasm. The viral RNA gets translated on the rough ER leading to the biosynthesis of viral polyprotein that is subsequently processed by host and viral proteases to yield structural and non-structural viral proteins. Viral proteins along with other host factors promote the rearrangement of ER-derived membranes to establish the viral replication complex. Recruitment and activation of PI4KIIIα at viral replication sites leads to enhanced levels of phosphatidylinositol-4-phosphate (PI4P) at replication sites resulting in recruitment of the lipid transfer proteins OSBP and CERT to the membranes. OSBP and CERT bind to PI4P via their Pleckstrin homology (PH) domains and to the ER anchored vesicle-associated membrane-associated protein (VAP) by FFAT motif. Both OSBP and CERT bind to their respective lipid ligands (i.e., cholesterol or ceramide) through their lipid binding domains and catalyze the transfer of cholesterol and ceramide respectively, in exchange for PI4P between the ER and virus replication complex. Nir2 facilitates replenishment of PI4P at HCV replication sites by coordinating the transfer of PI from ER membranes, which can be further converted to PI4P by PI4KIIIα. The assembly of viral genomic RNA into nucleocapsid takes place near the replication complexes followed by subsequent morphogenesis into virus particle and secretion through the Golgi secretory pathway (Created with BioRender.com).
